Pathway figure: Molecular and metabolic regulation of effector and memory T cell differentiation
Paper: Memory T cells: strategies for optimizing tumor immunotherapy. Qingjun Liu, et al. Protein Cell. 2020 Aug;11(8):549-564. PMC7381543, Figure 2
Candidate Homo sapiens genes, from OCR of the figure and alias matching: CD4, CD40, APC, CD70, CD80, CD86, CD28, CD27, IL27, PDK1, STAT3, STAT1, STAT4, CXCR3, EOMES, BCL6, SOCS3, LEF1, KLRG1, ID2, DNMT3A, TET2, P2RX7

Caption: Molecular and metabolic regulation of effector and memory T cell differentiation. Following immunization or infection, naïve CD4+ T cells are activated by cognate antigens presented by DCs through MHC class II and upregulated CD40L expressions. Then, DCs are licensed by cognate CD4+ T cells through a CD40-CD40L interaction, which enables the DCs to obtain sufficient antigen-presenting and co-stimulation capacities to induce a robust CD8+ T cell response. In some cases, DC functional maturation is mediated by TLR ligands and bypasses the requirement for CD4+ T cells. The differentiation of effector and memory T cells is orchestrated by three major signals: TCR, co-stimulatory molecules and cytokines. Effector T cells formation initiates with TCR signals delivered by DCs through MHC class I in the presence of antigen, while memory T cells are generated after the antigen is quickly cleared. Integration of TCR signals, co-stimulatory signals including CD28-CD80/CD86, CD40-CD40L, OX40-OX40L, CD27-CD70 and 4-1BB-4-1BBL plays important roles in certain inflammatory settings. Cytokines can affect T-cell differentiation, proliferation and survival at many stages of the immune response. For example, IFN-γ α/β, IL-27, and IL-12 derived from mature DCs and IFN-γ and IL-2 derived from helper CD4+ T cells activate the JAK-STAT signaling pathway mediated through STAT1/STAT4 or STAT5 in effector T cells, while IL-10 and IL-21 secreted by helper CD4+ T cells selectively activate STAT3 and STAT5 in memory T cells. In addition, memory T cells are maintained in an antigen-independent, cytokine-independent manner mainly through the action of stromal cell derived IL-7 and DC derived IL-15, which promotes cell survival by upregulating the levels of anti-apoptotic proteins such as BCL-2 and BCL-xL. These three classes of signals are closely linked and act collaboratively to endow T cells with different transcriptional profiles. Therefore, effector T cells, characterized as KLRG1high IL7Rαlow IL2Rαhigh express high level of transcriptional factors such as T-bet, Blimp1, and ID2, and epigenetic regulators including DNMT3a and TET2. In contrast, memory T cells characterized as KLRG1low IL7Rαhigh CD27high CXCR3high express high level of EOMES, BCL-6, ID3, BATCH2, SOCS3, FOXO1, TCF1 and LEF1. Additionally, effector and memory T cell differentiation are coupled with metabolic reprogramming. In effector T cells, activation of the PI3K-AKT-mTOR pathway promotes aerobic glycolysis, a hall-mark of activated T cells. In contrast, in memory T cells, cellular stress, such as growth factor deprivation or a low ratio of ATP/AMP, will activate AMPK and inhibit mTOR signaling. Moreover, extracellular ATP released from dying cells can activate P2RX7, which further induces AMPK expression and mitochondrial homeostasis. As a result, anabolism is shut down, and metabolism switched to fatty acid oxidation (FAO) and oxidative phosphorylation (OXPHOS). Accordingly, pharmacological inhibitors of mTOR pathway such as rapamycin can be useful to memory T cell induction. Recently elevating L-arginine level was also reported to promote the metabolic shift from glycolysis to oxidative phosphorylation and promote cell survival, providing another potential strategy for memory T cell generation in vitro
